A causal model specifying how genetic variation increases the susceptibility to clinical disease through smoking and alternate pathways ()
Genetic Influences on Smoking and Clinical Disease. Understanding Behavioral and Biological Pathways with Mediation Analysis. Sharon M. Lutz, et al. Ann Am Thorac Soc. 2014 Sep;11(7):1082-1083. PMC4214059, F1

A causal model specifying how genetic variation increases the susceptibility to clinical disease through smoking and alternate pathways (). In this example, the observed increased likelihood of lung cancer and chronic obstructive pulmonary disease (COPD) associated with the CHRNA5/A3/B4 region is partitioned into a smoking-related pathway of smoking behaviors (e.g., nicotine dependence as measured by the Fagerström Test of Nicotine Dependence [FTND]) () and exposure to smoking, as measured by exhaled carbon monoxide, and an alternate unspecified pathway. The alternate pathways may be biological; that is, CHRNA5/A3/B4 has additional effects beyond smoking or may relate to experimental variability in the smoking-related traits.

Text mining of the figure suggests these Homo sapiens genes: COPD, CHRNB4, CHRNA3, CHRNA5
